Organism: Homo sapiens
Source: CORUM
Cell line: yeast microsomes expressing human SPT subunits
Purification: two hybrid; far western blotting
Reference: PMID 19416851

Subunits (3):
- SPTSSA (serine palmitoyltransferase small subunit A): Serine palmitoyltransferase small subunit A
- SPTLC3 (serine palmitoyltransferase long chain base subunit 3): Serine palmitoyltransferase 3
- SPTLC1 (serine palmitoyltransferase long chain base subunit 1): Serine palmitoyltransferase 1

Complex: Serine-palmitoyltransferase (SPTLC1, SPTLC3, ssSPTa) complex
Serine palmitoyltransferase (SPT) catalyzes the first committed step in sphingolipid biosynthesis. The two small subunit isoforms of SPT, ssSPTa and ssSPTb, share a conserved hydrophobic central domain predicted to reside in the membrane, and each interacts with both hLCB1 and hLCB2. The resulting four SPT isozymes have distinct Acyl-CoA preferences and synthesize different LCBs ( long-chain bases). The most active and selective isozyme was hLCB1-hLCB2a-ssSPTa showing a strong preference for C16-CoA . The hLCB1-hLCB2b-ssSPTa isozyme used C14-CoA as well. The hLCB1-hLCB2a-ssSPTb enzyme showed a clear preference for C18-CoA, whereas the hLCB1-hLCB2b-ssSPTb multimer displayed an ability to use a broader range of acyl-CoAs, without apparent preference. Isozymes containing the ssSPTb subunit preferred longer acyl-CoAs.
Synonyms: hLCB1-hLCB2b-ssSPTa isozyme; SPT complex
Functions: palmitoyltransferase complex; endoplasmic reticulum; palmitoyltransferase activity; sphingolipid biosynthetic process
Disease: HSAN1 (Hereditary sensory autonomic neuropathy 1) is the result of dominant mutations in hLCB1.It has been presumed that these mutations lead to a 50% decrease in SPT activity in all tissues.
